2-(9Z-octadecenoyl)-sn-glycero-3-phosphocholine (cpd40671) in ModelSEED biochemistry

formula C26H52NO7P, charge 0; SMILES CCCCCCCC/C=C\CCCCCCCC(=O)O[C@H](CO)COP(=O)([O-])OCC[N+](C)(C)C; InChIKey SULIDBRAXVDKBU-PTGWMXDISA-N

Synonyms: (2R)-3-hydroxy-2-[(9Z)-octadec-9-enoyloxy]propyl 2-(trimethylazaniumyl)ethyl phosphate; 2-18:1(omega-9) LPC; PC(0:0/18:1(9Z)); PC(0:0/18:1)

ChEBI 76071

Formed in:
- 1-Hexadecanoyl-2-(9Z-octadecenoyl)-sn-glycero-3-phosphocholine + N-(acetyl)-sphing-4-enine <=> 2-(9Z-octadecenoyl)-sn-glycero-3-phosphocholine + 1-hexadecanoyl-N-(acetyl)-sphing-4-enine (rxn50870)
- H2O + 1-Hexadecanoyl-2-(9Z-octadecenoyl)-sn-glycero-3-phosphocholine => H+ + Palmitate + 2-(9Z-octadecenoyl)-sn-glycero-3-phosphocholine (rxn50876)
- 1-18:0-2-18:1-phosphatidylcholine + N-(acetyl)-sphing-4-enine <=> 2-(9Z-octadecenoyl)-sn-glycero-3-phosphocholine + 1-octadecanoyl-N-(acetyl)-sphing-4-enine (rxn50880)
- H2O + 1-18:0-2-18:1-phosphatidylcholine => H+ + ocdca + 2-(9Z-octadecenoyl)-sn-glycero-3-phosphocholine (rxn51256)
- H2O + 1,2-(9Z-octadecenoyl)-sn-glycero-3-phosphocholine => H+ + Oleate + 2-(9Z-octadecenoyl)-sn-glycero-3-phosphocholine (rxn54099)